Organism: Salmonella choleraesuis (strain SC-B67)

Sub-pathway: S-adenosylmethioninamine from S-adenosyl-L-methionine
Step 1 of 1: S-adenosylmethionine decarboxylase proenzyme, gene speD (SCH_0165), UniProt Q57T90, EC 4.1.1.50
  S-adenosyl-L-methionine + H(+) = S-adenosyl 3-(methylsulfanyl)propylamine + CO2 [RHEA:15981]
  Cofactors: pyruvate
  Evidence for the pathway: by sequence model

Pathway: S-adenosylmethioninamine biosynthesis (amine and polyamine biosynthesis) in Salmonella choleraesuis (strain SC-B67).
